MYOG: innate immunity interactions
Curated in InnateDB. Organism: Homo sapiens.

- BBS4 interacts with MYOG (physical association). two hybrid, PMID 25416956